ELK3: pathway-derived functional interactions
Reactome functional interaction network. Organism: Homo sapiens.

- ELK3 acts on and is acted on by [expression control] FOS.
- ELK3 is acted on by [expression control] FOXA1.